Pathway figure: Key regulators of ferroptosis
Paper: Emerging mechanisms and disease relevance of ferroptosis. Brent R. Stockwell, et al. Trends Cell Biol. ;30(6):478-490. PMC7230071, F1
Possible Homo sapiens genes, matched automatically to the figure's text: BAP1, PGP, KEAP1, SLC7A11, SLC3A2, GPX4, ACSL4, LPCAT3, MDM2, GCH1
Possible Mus musculus genes, matched automatically to the figure's text: Bap1, Pgp, Keap1, Slc7a11, Slc3a2, Gpx4, Acsl4, Lpcat3, Mdm2, Gch1

Caption: Three distinct processes can drive resistance to ferroptosis. Depletion of polyunsaturated fatty acyl phospholipids (PUFA-PLs, purple, lower left) depletes the key substrates needed for lethal lipid peroxidation. Depletion of iron by storage in ferritin or export driven by prominin2 blocks the iron-dependent peroxidation of PUFA-PLs. (blue, lower right). Finally, three parallel pathways act to suppress lipid peroxidation by intercepting intermediates in the process: the glutathione pathway (left), the ubiquinone pathway (middle, NADPH-FSP1-CoQ10), and the tetrahydrobiopterin (GCH1/BH4) pathway (right). These are further regulated by upstream genes and proteins as indicated.
